Pathway: CMP-3-deoxy-D-manno-octulosonate biosynthesis
Organism: Yersinia pestis bv. Antiqua (strain Angola)

Class: Nucleotide-sugar biosynthesis

Sub-pathway: CMP-3-deoxy-D-manno-octulosonate from 3-deoxy-D-manno-octulosonate and CTP
Step 1 of 1: 3-deoxy-manno-octulosonate cytidylyltransferase, gene kdsB (YpAngola_A1965), UniProt A9R7J3, EC 2.7.7.38
  3-deoxy-alpha-D-manno-oct-2-ulosonate + CTP = CMP-3-deoxy-beta-D-manno-octulosonate + diphosphate [RHEA:23448]
  Location: Cytoplasm
  Evidence for the pathway: by sequence model
